Harmaline
Mus musculus, Comparative Toxicogenomics Database, MeSH D006246

Harmaline results in decreased expression of mRNA:
- Eng, Kdr, Ptgs2, Vegfa (PMID 35963316)

Harmaline results in decreased expression of protein:
- Mki67, Mmp2, Vegfa (PMID 35963316)

Harmaline results in increased expression of protein:
- Cdh1 (PMID 35963316)

Harmaline results in increased secretion of protein:
- Ifng (PMID 35963316)

Harmaline affects the secretion of protein:
- Il4 (PMID 35963316)

Interactions in context:
- Doxorubicin promotes the reaction [Harmaline results in decreased expression of ENG mRNA] (PMID 35963316)
- Doxorubicin affects the reaction [Harmaline results in decreased secretion of IL4 protein] (PMID 35963316)
- Doxorubicin promotes the reaction [Harmaline results in decreased expression of KDR mRNA] (PMID 35963316)
- Doxorubicin promotes the reaction [Harmaline results in decreased expression of PTGS2 mRNA] (PMID 35963316)
- Doxorubicin promotes the reaction [Harmaline results in decreased expression of VEGFA mRNA] (PMID 35963316)

Effects on cell and tissue processes:
- Harmaline affects cellular calcium ion homeostasis, in Medium Spiny Neurons (PMID 37838252)
- [Harmaline affects cellular calcium ion homeostasis] which results in decreased abundance of Calcium, in Medium Spiny Neurons (PMID 37838252)
- [Harmaline co-treated with Doxorubicin] results in increased positive regulation of apoptotic process, in Breast (PMID 35963316)
- Harmaline results in increased positive regulation of apoptotic process, in Breast (PMID 35963316)
- Harmaline affects regulation of membrane depolarization, in Medium Spiny Neurons (PMID 37838252)
- Sulpiride affects the reaction [Harmaline affects regulation of membrane depolarization], in Medium Spiny Neurons (PMID 37838252)
- Harmaline results in decreased spontaneous synaptic transmission, in Medium Spiny Neurons (PMID 37838252)
